Receptor: Fcgr3
Organism: Mus musculus
Protein name: Low affinity immunoglobulin gamma Fc region receptor III

Ligands in cell-cell communication lists:
- Lcn2 (Neutrophil gelatinase-associated lipocalin): listed by LIANA mouse consensus
- Lgals3 (Galectin-3): listed by NicheNet v1; predicted
- Pik3cb (Phosphatidylinositol 4,5-bisphosphate 3-kinase catalytic subunit beta isoform): listed by NicheNet v1; predicted
- Sema3g (Semaphorin-3G): listed by LIANA mouse consensus